Dibenzofurans, Polychlorinated
Mus musculus, Comparative Toxicogenomics Database, MeSH D000072338

Dibenzofurans, Polychlorinated analog results in increased activity of protein:
- Ahr (PMID 28669845)

Dibenzofurans, Polychlorinated analog results in increased expression of mRNA:
- Cyp1a1 (PMID 17156822)
